Relations of Homo sapiens OST4 in Comparative Toxicogenomics Database, through Pathway Commons
Gene-to-gene relations here were derived automatically, often by joining two papers through a shared chemical. They need not mean that one gene acts on the other.

OST4 has its expression controlled by INS [PMID 28628672].
OST4 has its state changed by AQP7 [PMID 11972053, 32406909]; AQP9 [PMID 11972053, 19341753, 32406909]; AS3MT [PMID 28537708, 32406909]; CTSL [PMID 23968587, 32406909]; GSTO1 [PMID 16930657, 32406909]; PNP [PMID 12928150, 19248796, 32406909]; SLCO1B1 [PMID 16479312, 32406909].
OST4 is affected by 3-isobutyl-1-methyl-7H-xanthine [PMID 28628672]; aflatoxin B1 [PMID 27153756]; aristolochic acid A [PMID 33212167]; arsenite(3-) [PMID 32406909]; bisphenol A [PMID 30903817]; bisphenol F [PMID 28628672]; chloropicrin [PMID 26352163]; cisplatin [PMID 27392435]; dexamethasone [PMID 28628672]; doxorubicin [PMID 29803840]; indometacin [PMID 28628672]; isobutanol [PMID 29432896]; pyrimidifen [PMID 33512557]; rotenone [PMID 33512557].
OST4 is in a complex with G3BP1.